Isopentenyl diphosphate biosynthesis via DXP pathway in Persephonella marina (strain DSM 14350 / EX-H1)

Class: Isoprenoid biosynthesis

Sub-pathway: isopentenyl diphosphate from 1-deoxy-D-xylulose 5-phosphate
Step 1 of 6: 1-deoxy-D-xylulose 5-phosphate reductoisomerase, gene dxr (PERMA_0141), UniProt C0QTC4, EC 1.1.1.267
  1-deoxy-D-xylulose 5-phosphate + NADPH + H(+) => 2-C-methyl-D-erythritol 4-phosphate + NADP(+) [RHEA:13717]
  Cofactors: Mg(2+), Mn(2+)
  Function: Catalyzes the NADPH-dependent rearrangement and reduction of 1-deoxy-D-xylulose-5-phosphate (DXP) to 2-C-methyl-D-erythritol 4-phosphate (MEP).
  Evidence for the pathway: by sequence model
Step 3 of 6: 4-diphosphocytidyl-2-C-methyl-D-erythritol kinase, gene ispE (PERMA_1286), UniProt C0QQW3, EC 2.7.1.148
  4-CDP-2-C-methyl-D-erythritol + ATP = 4-CDP-2-C-methyl-D-erythritol 2-phosphate + ADP + H(+) [RHEA:18437]
  Evidence for the pathway: by sequence model
Step 5 of 6: 4-hydroxy-3-methylbut-2-en-1-yl diphosphate synthase (flavodoxin), gene ispG (PERMA_1514), UniProt C0QRI5, EC 1.17.7.3
  (2E)-4-hydroxy-3-methylbut-2-enyl diphosphate + oxidized [flavodoxin] + H2O + 2 H(+) = 2-C-methyl-D-erythritol 2,4-cyclic diphosphate + reduced [flavodoxin] [RHEA:43604]
  Cofactors: [4Fe-4S] cluster
  Function: Converts 2C-methyl-D-erythritol 2,4-cyclodiphosphate (ME-2,4cPP) into 1-hydroxy-2-methyl-2-(E)-butenyl 4-diphosphate.
  Evidence for the pathway: by sequence model
